indole-3-lactic acid
Homo sapiens, Comparative Toxicogenomics Database, MeSH C024139

Effects on cell and tissue processes:
- [Ribavirin affects heterocycle metabolic process] which results in increased abundance of indole-3-lactic acid, in Lung, Cell Line, Tumor (PMID 36529159)
